Pathway figure: Combined anti-tumor effects of metformin and azacitidine in breast cancer cells
Paper: Combined anti-tumor effects of metformin and azacitidine in breast cancer cells. Setayesh Sadat Hosseini, et al. BMC Cancer. 2025;25(NA). PMC12487258, F6
Text mining of the figure suggests these Homo sapiens genes: TSC2, MTOR, RHEB

Caption: The AMPK signaling pathway is activated by metformin, which subsequently turns on the relevant genes and triggers other pathways
